PREB
Organism: Homo sapiens
Identifier: Q9HCU5
Protein name: Guanine nucleotide-exchange factor SEC12

Regulation collected from pathway and interaction resources:
- LTK (Leukocyte tyrosine kinase receptor) inhibits PREB [PhosphoSite, SIGNOR; PMID 31227593]
- SAR1A (Small COPII coat GTPase SAR1A) acts on PREB [Macrophage; PMID 11208115]
- TGFBR1 (TGF-beta receptor type-1) acts on PREB [HPRD, PhosphoPoint; PMID 15761153]
- Phosphorylation at Tyr10 by LTK [PhosphoSite, SIGNOR; PMID 31227593]

Intercellular roles and location: intracellular, transmembrane